# Ceacam1 (CEA cell adhesion molecule 1)

Organism: Rattus norvegicus
Source: PhosphoSitePlus regulatory sites

Modified sites with a known effect (4):
- S449 phosphorylation: ALAYFLYsRKTGGGS | function: molecular association, regulation | protein binding: Calmodulin (disrupted) | PMID 9541029
- Y488 phosphorylation: NKVDDVSySVLNFNA | function: activity, induced | note: phosphorylation of this site may regulate the kinetics of bile acid efflux activity of CEACAM1; Phosphorylation of CEACAM1 induces Ca2+/Mg2+-dependent ecto ATPase activity. | PMID 7518458; 7626603
- S503 phosphorylation: QQSKRPTsASSSPTE | function: activity, induced; receptor internalization, altered; intracellular localization | note: site directed mutagenesis of this site and T502 nearly abrogates the bile acid efflux activity of CEACAM1; increases insulin receptor internalization and insulin clearance from blood; Phosphorylation of CEACAM1 induces Ca2+/Mg2+-dependent ecto ATPase activity. | PMID 10581007; 11850617; 7518458; 7626603
- Y513 phosphorylation: SSPTETVySVVKKK_ | function: activity, induced | note: Phosphorylation of CEACAM1 induces Ca2+/Mg2+-dependent ecto ATPase activity. | PMID 7626603

Protein type: Cell adhesion; Immunoglobulin superfamily; Membrane protein, integral; Motility/polarity/chemotaxis
UniProt: P16573
